FNDC5 (Homo sapiens): relations recorded in Comparative Toxicogenomics Database
This database curates links between chemicals and genes. Its gene-to-gene pairs are inferred by rule, often only because both genes are linked to the same chemical, so the cited papers may not show a direct effect.

FNDC5 has its expression controlled by NOG [PMID 27188386].
FNDC5 is affected by 2,2',5,5'-tetrachlorobiphenyl [PMID 36804509]; 2-methylcholine [PMID 21179406]; 5-aza-2'-deoxycytidine [PMID 23300844]; Aflatoxin B2 alpha [PMID 30157460]; CGP 52608 [PMID 28238834]; N-Nitrosopyrrolidine [PMID 32234424]; S-(1,2-dichlorovinyl)-L-cysteine [PMID 35811015]; aflatoxin B1 [PMID 27153756, 30157460]; all-trans-retinoic acid [PMID 21934132, 23724009]; benzo[a]pyrene [PMID 27901495, 30157460]; benzo[e]pyrene [PMID 30157460]; bis(2-ethylhexyl) phthalate [PMID 31163220]; carbamazepine [PMID 25979313]; cisplatin [PMID 23300844]; cyclosporin A [PMID 27989131]; dorsomorphin [PMID 27188386]; doxorubicin [PMID 17888722, 29803840, 30031762, 37499777]; genistein [PMID 19371625]; lipopolysaccharide [PMID 35811015]; mercury dibromide [PMID 26272509, 27188386]; methapyrilene [PMID 30157460]; methylmercury chloride [PMID 28001369]; nickel atom [PMID 24768652, 25583101]; panobinostat [PMID 26272509, 27188386]; phenylmercury acetate [PMID 26272509, 27188386].
FNDC5 is affected by propanal [PMID 26079696]; silicon dioxide [PMID 23806026]; sodium arsenite [PMID 29301061]; sunitinib [PMID 31533062]; trichostatin A [PMID 24935251, 26272509, 27188386]; triphenyl phosphate [PMID 28934090]; valproic acid [PMID 23179753, 24383497, 25979313, 26272509, 27188386, 28001369 and 1 more]; vorinostat [PMID 27188386]; zearalenone [PMID 19371625].
FNDC5 is in a complex with RORA.